Developmental Lineage of Mammary Stem Cells (SBML model, repository LucaSforza/apricopt-sbml2sim)

Organism: Homo sapiens
Publication: PMID 22426022, PMID 38289401, PMID 18940734, PMID 25117682, PMID 33085328, PMID 34295896, PMID 17785410, PMID 33082117, PMID 18371393, PMID 15300011, PMID 17873348, PMID 11782400, PMID 27796946, PMID 38427729, PMID 25482617, PMID 28135720, PMID 16397499, PMID 16395311, PMID 22809143, PMID 17420292, PMID 24888586, PMID 33191272
Annotated as: Reactome R-HSA-9938206

During embryonic development in mammals, mammary stem cells (MaSCs) are derived from embryonic non-neural surface ectoderm (Nakanoh et al. 2024, reviewed in Donovan and Cascella 2022). Embryonic ectodermal cells first produce epithelial cells of the mammary ridge in humans, which likely correspond to epithelial cells of the mammary placode in mice. However, as intermediary cell states during human mammary gland development have not been immunohistochemically characterized, and as direct extrapolation from findings in mouse may not be justified (reviewed in Gusterson and Stein 2012), only non-neural surface ectoderm cells and MaSCs have been included in this lineage and the intermediary states will be included as the data becomes available.MaSCs have been studied in detail in mouse development, and have been much less characterized in humans. In the mouse, MaSCs are defined as those cells that are able to generate a functional mammary gland when transplanted in vivo (Shackleton et al. 2006; Stingl et al. 2006), but there is evidence that expression of certain markers in mouse MaSCs changes during different stages of mammary gland morphogenesis e.g. during pregnancy (Desgrosellier et al. 2014). Most data available on human MaSCs is derived from adult stem-like cells in human mammary glands that are able to differentiate in vitro into both myoepithelial and ductal (luminal) epithelial cells and thus are also known as mammary bipotent progenitors (MBiPs). It is uncertain how much these adult human MaSCs/MBiPs differ from embryonic and fetal MaSCs. Multiple reports agree on MaSCs residing within the basal epithelial cell subpopulation in both humans and mice, but the definitive list of markers that can be used to isolate pure MaSCs from within the basal epithelial subset has not been defined (reviewed in Phillips and Kuperwasser 2014).Mouse MaSCs are first apparent in mammary placodes. Lef1 (Lymphoid Enhancer Binding Factor 1) is a transcription factor that binds to beta-catenin (Ctnnb1) after activation by Wnt/β-catenin signaling. The Lef1:Ctnnb1 complex plays a critical role in controlling the transcription of genes involved in mouse mammary placode formation by driving epithelial cell proliferation and differentiation during the early stages of mammary gland development (reviewed in Lindvall et al. 2007). WNT ligand Wnt10b plays an important role in the embryonic stages of mouse mammary gland development, including placode and bud formation (reviewed in Watson and Khaled 2020, Slepicka et al. 2021). Besides Wnt10b, Wnt6 and Wnt10a are also implicated in mouse mammary bud formation (reviewed in McNally and Stein 2017). Wnt4 plays a role in mouse mammary gland development during puberty and pregnancy (reviewed in Slepicka et al. 2021). Wnt4 expression is regulated by progesterone, as it is expressed in progesterone receptor-positive cells (reviewed in Tanos et al. 2012), and it acts as a paracrine mediator of progesterone signaling in the mammary gland (reviewed in McNally and Stein 2017). FGF signaling also plays a role in mammary placode formation, in particular Fgf10-mediated activation of Fgfr2b (reviewed in Mailleux et al. 2002, McNally and Stein 2017), but the FGF receptor Fgfr1 and ligands Fgf4, Fgf8, Fgf7, and Fgf17 are also expressed in the developing placode (reviewed in McNally and Stein 2017). Other signaling pathways studied in mouse that contribute to development of mammary glands and maintenance and differentiation of MaSC include Hedgehog signaling (reviewed in Lewis and Veltmaat 2004), NOTCH signaling (Bouras et al. 2008, reviewed in Edwards and Brennan 2021), and estrogen and progesterone signaling (Feng et al. 2007, reviewed in Tanos et al. 2012). The involvement of FGF10 in generation and maintenance of MaSCs appears to be conserved in humans (Qu et al. 2017, Ortiz et al. 2024).In normal adult human breast epithelium, mammary stem cells are rare and are located in the ductal part of terminal ductal lobular units (Villadsen et al. 2007; Ginestier et al. 2007).Recent studies indicate that the MaSC/MBiP cell population is heterogeneous, and it is likely that both early and late MaSCs exist with not completely overlapping sets of markers (Scheele et al. 2017, reviewed in Visvader and Stingl 2014 and Slepicka et al. 2021).

Compartments: extracellular region GO:0005576

Species
- FGF10 [extracellular region]: symbol species_189869; UniProt O15520 FGF10; Reactome R-HSA-189869; Reactome R-MMU-189869; Reactome R-RNO-189869; Reactome R-CFA-189869; Reactome R-BTA-189869; Reactome R-SSC-189869; Reactome R-DRE-189869. Derived from a Reactome EntityWithAccessionedSequence. This is a protein
- mammary stem cell: symbol species_9925889; initial 0; Reactome R-HSA-9925889. Derived from a Reactome Cell. Not available
- embryonic non-neural surface ectoderm cell: symbol species_9925883; Reactome R-HSA-9925883. Derived from a Reactome Cell. Not available
- Average of species_189869: symbol avg_species_189869; initial 0
- Average of species_9925883: symbol avg_species_9925883; initial 0
- Average of species_9925889: symbol avg_species_9925889; initial 0

Reactions
1. Embryonic ectoderm cell produces mammary stem cell: embryonic non-neural surface ectoderm cell => mammary stem cell
   stimulator: FGF10 [extracellular region]
   rate = species_189869^10 / (k_activator_modifierspeciesreference_9925817_positiveregulator_189869^10 + species_189869^10) * k_forcat_reaction_9925817 * species_9925883
   Reactome R-HSA-9925817, PMID 11519870, PMID 24162158, PMID 24124521, PMID 28132888, PMID 38289401, PMID 11599044
   This cell development step describes how mammary stem cells (MaSCs) originate from embryonic non-neural surface ectoderm cells.Embryonic ectodermal cells first produce epithelial cells of the mammary ridge in humans, which likely correspond to epithelial cells of the mammary placode in mice. However, as the cells of the mammary ridge, which appear during gestational weeks GW6 and GW7, have not been immunohistochemically characterized in humans and as direct extrapolation from findings in mouse mammary placodes may not be justified (reviewed in Gusterson and Stein 2012), this initial cell development step of the mammary cell lineages is not shown. Instead, production of MaSCs of the primary bud is depicted, as these cells have been partially immunohistochemically characterized in humans (re
2. Degredate the output species of the pathway: species_9925889: mammary stem cell => (nothing)
   rate = scale_parameter * k_output_species_9925889 * species_9925889
3. Degredate the output species of the pathway: species_189869: FGF10 [extracellular region] => (nothing)
   rate = scale_parameter * k_output_species_189869 * species_189869
4. Create input species of the pathway: species_9925883: (nothing) => embryonic non-neural surface ectoderm cell
   rate = scale_parameter * k_input_species_9925883
5. Create input species of the pathway: species_189869: (nothing) => FGF10 [extracellular region]
   rate = scale_parameter * k_input_species_189869

Rules and equations
- d(get_time)/dt = 1
- d(avg_species_189869)/dt = (species_189869 - avg_species_189869) / (get_time + 1e-06)
- d(avg_species_9925883)/dt = (species_9925883 - avg_species_9925883) / (get_time + 1e-06)
- d(avg_species_9925889)/dt = (species_9925889 - avg_species_9925889) / (get_time + 1e-06)

Parameters
scale_parameter = 1; k_output_species_9925889 = 1; k_input_species_9925883 = 1e-07; k_input_species_189869 = 1e-07; k_output_species_189869 = 1e-07; k_forcat_reaction_9925817 = 1; k_activator_modifierspeciesreference_9925817_positiveregulator_189869 = 1; get_time (Auxiliary variable used in place of time due to naming restrictions) = 0